A KEGG ortholog group

[Pathways]
* Biofilm formation - Escherichia coli (map02026)

[Functional classification]
* Enzymes > 3. Hydrolases > 3.1  Acting on ester bonds > 3.1.4  Phosphoric-diester hydrolases > 3.1.4.52  cyclic-guanylate-specific phosphodiesterase

Name of this ortholog: c-di-GMP phosphodiesterase
KEGG ortholog K21086
Symbol: pdeH
EC: 3.1.4.52

[Genes in model organisms]
* Escherichia coli K-12 MG1655: pdeH

[Cross-references]
* COG: COG2200
* GO: 0071111

[References]
* Pesavento C et al. Inverse regulatory coordination of motility and curli-mediated adhesion in Escherichia coli. Genes Dev 22:2434-46 (2008) doi:10.1101/gad.475808
* Hengge R et al. Systematic Nomenclature for GGDEF and EAL Domain-Containing Cyclic Di-GMP Turnover Proteins of Escherichia coli. J Bacteriol 198:7-11 (2016) doi:10.1128/JB.00424-15
